A drug

Properties
  Formula: C14H30O2S2
  Exact mass: 294.1687
  Mol weight: 294.52

Efficacy
  Antihyperlipidemic

The drug described above: Tiadenol (INN)
KEGG drug D07191

Classification
  Anatomical Therapeutic Chemical (ATC) classification > C CARDIOVASCULAR SYSTEM > C10 LIPID MODIFYING AGENTS > C10A LIPID MODIFYING AGENTS, PLAIN > C10AX Other lipid modifying agents > C10AX03 Tiadenol

Comment
  ATC code: C10AX03

Cross-references
  CAS: 6964-20-1
  PubChem: 51091529
  LigandBox: D07191
  NIKKAJI: J8.867F J803.263G
